Decorin promotes decidual M1-like macrophage polarization via mitochondrial dysfunction resulting in recurrent pregnancy loss
Decorin promotes decidual M1-like macrophage polarization via mitochondrial dysfunction resulting in recurrent pregnancy loss. Liling Wang, et al. Theranostics. 2022;12(17):7216-7236. PMC9691373, F10

DCN promotes decidual M1-like macrophage polarization via mitochondrial dysfunction resulting in the occurrence of RPL. (A) Aberrant high levels of DCN, which is secreted by DSCs and induced by progesterone and estrogen, lead to the dysfunction of decidual macrophages in the decidua of women with RPL. Dysfunction of decidual macrophages is characterized by an increasing proportion of M1-like macrophages, accompanied by TNFα and IL-1β production. Notably, this polarization to M1-like macrophages is related to increasing mitochondrial membrane potential and glycolysis, promoting mitochondrial fission mediated by DRP1, enhancing ROS production, and activating the MyD88-NF-κB signaling pathway. (B) Transfer of DCN-treated BMDMs increases the mouse embryo absorption during early pregnancy, accompanied by impaired fetal vascularization.
